Regulated operon: yoaJ
Organism: Bacillus subtilis 168
Source: DBTBS 4.1

Genes
Genes Synonyms Direction Genome position Function COG ID
yoaJ
- 2032136..2032834

 

Operon evidence: Genome analysis
Reference: Baichoo N, et al. (2002)

Promoters

Binding factor Regulation Location Absolute position Binding seq.(cis-element) Experimental evidence
Fur Negative ND 2033639..2033688 GATGGATTGAGTCTTATAATGATAATGATTCTCATTTGAAGTCTGGTTTG Baichoo N, et al. (2002): FT
Ollinger J, et al. (2006): DB SDS-PAGE

Terminator

Terminator sequence Absolute position Position from stop codon Free energy [kcal/mol] Downstream of
CGAAACAGCGGATCTTTTCCCGCTGTTTTTTCAATGTTCT
     >>>>>>        <<<<<<
2032896..2032915
-779..-760
-10.6
yoaJ
